Relations of Homo sapiens PPP1R2P1 in Comparative Toxicogenomics Database, through Pathway Commons
This database curates links between chemicals and genes. Its gene-to-gene pairs are inferred by rule, often only because both genes are linked to the same chemical, so the cited papers may not show a direct effect.

PPP1R2P1 is affected by CGP 52608 [PMID 28238834]; S-(1,2-dichlorovinyl)-L-cysteine [PMID 35811015]; benzo[a]pyrene [PMID 27901495]; lipopolysaccharide [PMID 35811015].
PPP1R2P1 is in a complex with RORA.